HcpR regulon
Pelobacter carbinolicus str. DSM 2380, RegPrecise 3

Biological process: Nitrosative stress response
Effector: Nitric oxide
Regulator family: CRP
Regulator locus tag: Pcar_2562
Regulog: HcpR - Desulfuromonadales
Regulator type: Transcription factor
Regulation mode: activator
Size: 1 genes in 1 operons
Method: comparative genomics reconstruction; positions are relative to the first gene's start codon

Regulated operons:
- frdX1. Site: TCTTGACAGGAATCAAGG at -91 (score 4.7). Genes: frdX1 (Pcar_1702): Ferredoxin fused to uncharacterized domain.
